Key piece of the airway remodeling puzzle revealed—LIGHT signaling in the lung
The key piece of the airway remodeling puzzle revealed—LIGHT signaling in the lung. Ziyan Rachel Chen, et al. Genes Dis. 2023 Jul;10(4):1131-1132. PMC10311182, F1

Airway remodeling mediated by LIGHT signaling pathway. (A) Schematic of difference between normal and asthmatic airway. Immune cells interact with smooth muscle cells through LIGHT-LTβR, activating the non-canonical NF-κB signaling pathway and resulting in ASM hypertrophy and hyperplasia. (B) Schematic of the non-canonical NF-κB signaling pathway in asthma. Upon LIGHT-LTβR interaction, TRAF2 and TRAF3 are recruited to the receptor. Activated TRAF2 degrades TRAF3, which allows the NF-κB inducing kinase (NIK) to accumulate. Sequentially, IKKα is induced to phosphorylate and ubiquitinate P100, leading to the nuclear translocation of RelB. As a result of the activated pathway, several events can occur, which include but are not limited to the hyper-induction of chemokines and cell adhesion molecules, ASM cell hyperplasia and hypertrophy, and potentially myofibroblast differentiation and asthma exacerbation. The figure was created with BioRender.com.

Candidate Homo sapiens genes, from OCR of the figure and alias matching: LTBR, TRAF2, TRAF3, RELB
